# YPL113C, glyoxylate reductase (Saccharomyces cerevisiae S288c)

Lipid-related gene in the LIPID MAPS Proteome Database (LMP007482). Gene ID 855990. UniProt Q02961.

Synonyms: -
EC Number: 1.-.-.-
Reactome pathways: Glyoxylate metabolism; Metabolism; Metabolism of amino acids and derivatives
GO function: NAD binding (IEA); oxidoreductase activity, acting on the CH-OH group of donors, NAD or NADP as acceptor (IMP)
GO process: metabolic process (IMP)
Domains: D-isomer specific 2-hydroxyacid dehydrogenase, NAD-binding domain; NAD(P)-binding domain